# 3-Phosphoglycerate Dehydrogenase Deficiency (SMP0000721, PW000698)

Organism: Homo sapiens
Category: Metabolite Pathway / Disease

## Summary
3-Phosphoglycerate dehydrogenase deficiency is a disorder of L-serine biosynthesis that is characterized by congenital microcephaly, psychomotor retardation, and seizures.The disorder is caused by homozygous or compound heterozygous or homozygous mutation in the gene encoding phosphoglycerate dehydrogenase on chromosome 1p12. Defects in the gene lead to a decrease of Glycine and Serine.

## Steps
1. Betaine + Homocysteine => Dimethylglycine + L-Methionine; in Cytosol
2. Water + Dimethylglycine => Sarcosine + Formaldehyde; catalyst: Dimethylglycine dehydrogenase, mitochondrial (DMGDH); EC 1.5.8.4; in Mitochondrion
3. Water + Sarcosine => Glycine + Formaldehyde; catalyst: Sarcosine dehydrogenase, mitochondrial (SARDH); EC 1.5.8.3; in Mitochondrial Matrix
4. Acetyl-CoA + Glycine => Coenzyme A + L-2-Amino-3-oxobutanoic acid; catalyst: 2-amino-3-ketobutyrate coenzyme A ligase, mitochondrial (GCAT); EC 2.3.1.29; in Mitochondrial Matrix
5. L-2-Amino-3-oxobutanoic acid => Carbon dioxide + Aminoacetone; in Mitochondrial Inner Membrane
6. Oxygen + Water + Aminoacetone => Ammonia + Hydrogen peroxide + Pyruvaldehyde; catalyst: Amine oxidase [flavin-containing] A (MAOA); EC 1.4.3.4; in Mitochondrial Outer Membrane
7. NAD + Pyruvaldehyde => Water + Pyruvic acid + NADH; catalyst: Aldehyde dehydrogenase, mitochondrial (ALDH2); EC 1.2.1.3; in Mitochondrial Matrix
8. Glycine + Pyruvic acid <=> L-Alanine + Glyoxylic acid; catalyst: Serine--pyruvate aminotransferase (AGXT); in Mitochondrion
9. Succinyl-CoA + Glycine => Coenzyme A + 5-Aminolevulinic acid; catalyst: 5-aminolevulinate synthase, nonspecific, mitochondrial (ALAS1); EC 2.3.1.37; in Mitochondrion
10. Glycine + L-Arginine <=> Orotidylic acid + Guanidoacetic acid; catalyst: Glycine amidinotransferase, mitochondrial (GATM); EC 2.1.4.1; in Mitochondrion
11. S-Adenosylhomocysteine + Guanidoacetic acid => Creatine + S-Adenosylmethionine; catalyst: Guanidinoacetate N-methyltransferase (GAMT); EC 2.1.1.2; in Cytosol
12. Glycine + Glycyl-tRNA + Adenosine triphosphate => Adenosine monophosphate + Glycyl-tRNA(Gly) + Pyrophosphate; catalyst: Glycine--tRNA ligase (GARS1); EC 6.1.1.14; in Cytoplasm
13. S-Adenosylhomocysteine + Sarcosine <=> Glycine + S-Adenosylmethionine; catalyst: Glycine N-methyltransferase (GNMT); EC 2.1.1.20; in Cytosol
14. Adenosine triphosphate + Glyceric acid <=> Adenosine diphosphate + 3-Phosphoglyceric acid; catalyst: Glycerate kinase (GLYCTK); EC 2.7.1.31; in Cytosol
15. NAD + 3-Phosphoglyceric acid <=> NADH + Phosphohydroxypyruvic acid; catalyst: D-3-phosphoglycerate dehydrogenase (PHGDH); EC 1.1.1.95; in Cytosol
16. Phosphohydroxypyruvic acid + L-Glutamic acid <=> Oxoglutaric acid + Phosphoserine; catalyst: Phosphoserine aminotransferase (PSAT1); EC 2.6.1.52; in Cytosol
17. Phosphoserine + Water => Phosphate + L-Serine; catalyst: Phosphoserine phosphatase (PSPH); EC 3.1.3.3; in Cytosol
18. L-Serine + Homocysteine => Water + L-Cystathionine; in Cytosol
19. L-Cystathionine + Water => L-Cysteine + Ammonia + 2-Ketobutyric acid; catalyst: Cystathionine gamma-lyase (CTH); EC 4.4.1.1; in Cytosol
20. L-Serine + Pyruvic acid <=> Hydroxypyruvic acid + L-Alanine; catalyst: Serine--pyruvate aminotransferase (AGXT); in Mitochondrion
21. L-Serine => D-Serine; catalyst: Serine racemase (SRR); in Cytosol
22. Adenosine triphosphate + L-Serine + L-Seryl-tRNA => Adenosine monophosphate + L-Seryl-tRNA(Ser) + Pyrophosphate; catalyst: Serine--tRNA ligase, cytoplasmic (SARS1); EC 6.1.1.11; in Cytoplasm
23. L-Serine <=> Ammonia + Pyruvic acid; catalyst: L-serine dehydratase/L-threonine deaminase (SDS); in Cytosol
24. Tetrahydrofolic acid + L-Serine <=> Glycine + 5,10-Methylene-THF + Water; catalyst: Serine hydroxymethyltransferase, cytosolic (SHMT1); EC 2.1.2.1; in Cytosol
25. 5,10-Methylene-THF + Glycine + Water <=> L-Serine + Tetrahydrofolic acid; catalyst: Serine hydroxymethyltransferase, mitochondrial (SHMT2); EC 2.1.2.1; in Mitochondrial Matrix
26. 8-[(Aminomethyl)sulfanyl]-6-sulfanyloctanoic acid + Tetrahydrofolic acid => Ammonia + Dihydrolipoate + 5,10-Methylene-THF; catalyst: Aminomethyltransferase, mitochondrial (AMT); EC 2.1.2.10; in Mitochondrion
27. NAD + Dihydrolipoate => (R)-lipoic acid + NADH; catalyst: Dihydrolipoyl dehydrogenase, mitochondrial (DLD); EC 1.8.1.4; in Mitochondrion
28. (R)-lipoic acid + Glycine => Carbon dioxide + 8-[(Aminomethyl)sulfanyl]-6-sulfanyloctanoic acid; catalyst: Glycine dehydrogenase [decarboxylating], mitochondrial (GLDC); EC 1.4.4.2; in Mitochondrion

## Linked pathways
Gluconeogenesis (SMP0000128) via 3-Phosphoglyceric acid; Sphingolipid Metabolism (SMP0000034) via L-Serine; Glycolysis (SMP0000040) via 3-Phosphoglyceric acid; Pyruvate Metabolism (SMP0000060) via Pyruvic acid; Cysteine Metabolism (SMP0000013) via L-Cysteine

## Proteins
Glycine N-methyltransferase (GNMT, Q14749); Amine oxidase [flavin-containing] A (MAOA, P21397); Serine racemase (SRR, Q9GZT4); Phosphoserine aminotransferase (PSAT1, Q9Y617); Glycine dehydrogenase [decarboxylating], mitochondrial (GLDC, P23378); Glycerate kinase (GLYCTK, Q8IVS8); Cystathionine gamma-lyase (CTH, P32929); Glycine--tRNA ligase (GARS1, P41250); Phosphoserine phosphatase (PSPH, P78330); Serine--tRNA ligase, cytoplasmic (SARS1, P49591); 2-amino-3-ketobutyrate coenzyme A ligase, mitochondrial (GCAT, O75600); Dihydrolipoyl dehydrogenase, mitochondrial (DLD, P09622); Dimethylglycine dehydrogenase, mitochondrial (DMGDH, Q9UI17); Aldehyde dehydrogenase, mitochondrial (ALDH2, P05091); 5-aminolevulinate synthase, nonspecific, mitochondrial (ALAS1, P13196); Glycine amidinotransferase, mitochondrial (GATM, P50440); D-3-phosphoglycerate dehydrogenase (PHGDH, O43175); L-serine dehydratase/L-threonine deaminase (SDS, P20132); Guanidinoacetate N-methyltransferase (GAMT, Q14353); Aminomethyltransferase, mitochondrial (AMT, P48728); Serine hydroxymethyltransferase, cytosolic (SHMT1, P34896); Sarcosine dehydrogenase, mitochondrial (SARDH, Q9UL12); Serine hydroxymethyltransferase, mitochondrial (SHMT2, P34897); Serine--pyruvate aminotransferase (AGXT, P21549)

## Metabolites
(R)-lipoic acid; 2-Ketobutyric acid; 3-Phosphoglyceric acid; 5,10-Methylene-THF; 5-Aminolevulinic acid; 8-[(Aminomethyl)sulfanyl]-6-sulfanyloctanoic acid; Acetyl-CoA; Adenosine diphosphate; Adenosine monophosphate; Adenosine triphosphate; Aminoacetone; Ammonia; Carbon dioxide; Coenzyme A; Creatine; D-Serine; Dihydrolipoate; Dimethylglycine; Formaldehyde; Glyceric acid; Glycine; Glyoxylic acid; Guanidoacetic acid; Homocysteine; Hydrogen peroxide; Hydroxypyruvic acid; L-2-Amino-3-oxobutanoic acid; L-Alanine; L-Arginine; L-Cystathionine; L-Cysteine; L-Glutamic acid; L-Methionine; L-Serine; NAD; NADH; Orotidylic acid; Oxoglutaric acid; Oxygen; Phosphate; Phosphohydroxypyruvic acid; Phosphoserine; Pyrophosphate; Pyruvaldehyde; Pyruvic acid; S-Adenosylhomocysteine; S-Adenosylmethionine; Sarcosine; Succinyl-CoA; Tetrahydrofolic acid; Water; Betaine

## References
PMID 23564319, PMID 14645240, PMID 3418353, PMID 3387449, PMID 1886775, PMID 8561277, PMID 3582651, PMID 3562250, PMID 10712613, PMID 14702039, PMID 10591208, PMID 10767172, PMID 11231903, PMID 10444331